Organism: Photobacterium profundum (strain SS9)

Sub-pathway: N(2)-formyl-N(1)-(5-phospho-D-ribosyl)glycinamide from N(1)-(5-phospho-D-ribosyl)glycinamide (formate route)
Step 1 of 1: Formate-dependent phosphoribosylglycinamide formyltransferase, gene purT (PBPRA1685), UniProt Q6LRI4, EC 6.3.1.21
  N(1)-(5-phospho-beta-D-ribosyl)glycinamide + formate + ATP => N(2)-formyl-N(1)-(5-phospho-beta-D-ribosyl)glycinamide + ADP + phosphate + H(+) [RHEA:24829]
  Function: Involved in the de novo purine biosynthesis. Catalyzes the transfer of formate to 5-phospho-ribosyl-glycinamide (GAR), producing 5-phospho-ribosyl-N-formylglycinamide (FGAR). Formate is provided by PurU via hydrolysis of 10-formyl-tetrahydrofolate.
  Evidence for the pathway: by sequence model

Sub-pathway: 5-amino-1-(5-phospho-D-ribosyl)imidazole from N(2)-formyl-N(1)-(5-phospho-D-ribosyl)glycinamide
Step 1 of 2: Phosphoribosylformylglycinamidine synthase, gene purL (PBPRA0788), UniProt Q6LU24, EC 6.3.5.3
  N(2)-formyl-N(1)-(5-phospho-beta-D-ribosyl)glycinamide + L-glutamine + ATP + H2O = 2-formamido-N(1)-(5-O-phospho-beta-D-ribosyl)acetamidine + L-glutamate + ADP + phosphate + H(+) [RHEA:17129]
  Location: Cytoplasm
  Evidence for the pathway: by sequence model
Step 2 of 2: Phosphoribosylformylglycinamidine cyclo-ligase, gene purM (PBPRA2910), UniProt Q6LN73, EC 6.3.3.1
  2-formamido-N(1)-(5-O-phospho-beta-D-ribosyl)acetamidine + ATP = 5-amino-1-(5-phospho-beta-D-ribosyl)imidazole + ADP + phosphate + H(+) [RHEA:23032]
  Location: Cytoplasm
  Evidence for the pathway: by sequence model

Pathway: IMP biosynthesis via de novo pathway (purine metabolism) in Photobacterium profundum (strain SS9).
